MNXR120754: reaction in the MetaNetX namespace

Reaction: diphosphate (MNXM11) + docosanoyl-AMP (MNXM164577) = H(+) (MNXM1) + ATP (MNXM3) + docosanoate (MNXM7102)
Mass and charge balanced.
Compounds:
- diphosphate (MNXM11; chebi:33019), HO7P2, charge -3, SMILES [H]OP(=O)([O-])OP(=O)([O-])[O-]
- docosanoyl-AMP (MNXM164577; chebi:142980), C32H55N5O8P, charge -1, SMILES CCCCCCCCCCCCCCCCCCCCCC(=O)OP(=O)([O-])OC[C@H]1O[C@@H](N2C=NC3=C2N=CN=C3N)[C@H](O)[C@@H]1O
- H(+) (MNXM1; mnx:PROTON), H, charge 1, SMILES [H+]
- ATP (MNXM3; chebi:30616), C10H12N5O13P3, charge -4, SMILES NC1=NC=NC2=C1N=CN2[C@@H]1O[C@H](COP(=O)([O-])OP(=O)([O-])OP(=O)([O-])[O-])[C@@H](O)[C@H]1O
- docosanoate (MNXM7102; chebi:23858), C22H43O2, charge -1, SMILES CCCCCCCCCCCCCCCCCCCCCC(=O)[O-]

The same reaction in each source database:
- MetaCyc RXN-17216: behenate + ATP + H+ => (behenoyl)adenylate + diphosphate
- Rhea 59200: docosanoate + ATP + H(+) = docosanoyl-AMP + diphosphate
- ModelSEED rxn47753: ATP + Docosanoate = PPi + (behenoyl)adenylate
